Pathway: lipoprotein biosynthesis (signal peptide cleavage)
Organism: Shewanella amazonensis (strain ATCC BAA-1098 / SB2B)

Class: Protein modification

Member: Lipoprotein signal peptidase, gene lspA (Sama_0925), UniProt A1S426, EC 3.4.23.36
  Release of signal peptides from bacterial membrane prolipoproteins. Hydrolyzes -Xaa-Yaa-Zaa-|-(S,diacylglyceryl)Cys-, in which Xaa is hydrophobic (preferably Leu), and Yaa (Ala or Ser) and Zaa (Gly or Ala) have small, neutral side chains.
  Location: Cell inner membrane; Multi-pass membrane protein
  Evidence for the pathway: by sequence model
